cyanidin diglucoside biosynthesis (acyl-glucose dependent) (part 1 of 2)

Organisms with evidence: Agapanthus africanus, Delphinium grandiflorum, Dianthus caryophyllus
Source: PlantCyc 17.0

Reaction steps (part 1 of 2):
1. cyanidin-3-O-β-D-glucoside + 1-O-4-hydroxybenzoyl-β-D-glucose => cyanidin 3,7-di-O-β-D-glucoside + 4-hydroxybenzoate (EC 2.4.1.300; RXN-14434)
   enzyme: cyanidin 3-O-glucoside 7-O-glucosyltransferase (acyl-glucose dependent) [Agapanthus africanus], encoded by AA7GT; evidence: PMID 22673029. Note: Using degenerated primers based on peptide sequences from the purified Dianthus caryophyllus anthocyanidin 3-O-glucoside 5-O-glucosyltransferase (acyl-glucose dependent) the cDNA for an anthocyanin 7-O-glucosyltransferase was obtained from petals of Agapanthus africanus (lily of the Nile) and recombinant expressed in Escherichia coli. The Agapanthus AA7GT showed a high amino acid sequence similarity (58%) with the anthocyanidin 3-O-glucoside 7-O-glucosyltransferase (acyl-glucose dependent) isolated from Delphinium grandiflorum. The unpurified recombinant anthocyanin 7-O-glucosyltransferase (AA7GT) was shown to glucosylate anthocyanidin 3-O-glucoside such as cyanidin-3-O-β-D-glucoside, pelargonidin-3-O-β-D-glucoside and delphinidin-3-O-β-D-glucoside forming the corresponding cyanidin 3,7-di-O-β-D-glucoside, pelargonidin 3,7-di-O-β-D-glucoside and delphinidin 3,7-di O-β-D-glucoside. However, the enzyme cannot use anthocyanidin 3,5-diglucoside indicating the high specificity for anthocyanidin 3-O-monoglucoside and the 7-O-position of the A-ring. The enzyme was able to utilize various acyl-glucose molecules, including benzoyl-glucose derivatives such as 1-O-vanilloyl-β-D-glucose, 1-O-4-hydroxybenzoyl-β-D-glucose and 1-O-feruloyl-β-D-glucose as glucose donors. This is the first acyl-glucose dependent anthocyanidin 3-O-glucoside 7-O-glucosyltransferase described in a monocotyledonous plant. The anthocyanin 7-O-glucosyltransferase (AA7GT) specifically transfers glucose to the 7-position of the A-ring and to no other position of the anthocyanidins. The structural composition, i.e. conserved motifs and nucleophilic glutamic acid residues of the enzyme characterizes it as a GH1 (glycoside hydrolase) enzyme. However, the in vitro activity of AA7GT is the transfer of a glucose from an acyl-glucose donor to the 7-O-position of an anthocyanidin 3-O-glucoside. During flower development AA7GT is highly expressed in petals however later than other genes involved in anthocyanin biosynthesis. There was no expression been found in stems and peduncles of Agapanthus. The AA7GT is probably localized in the vacuole as indicated by the putative vacuole transit peptide sequence found in the protein. The high structural and functional similarity with the dicotyledonous AA7GT of Delphinium grandiflorum indicates that the acyl-glucose dependent anthocyanidin 3-O-glucosyltransferases of the GH (glycosyl hydrolase) 1 group may have been evolved before the divergence of monocots and dicots.
   enzyme: cyanidin 3-O-glucoside 7-O-glucosyltransferase (acyl-glucose dependent) [Delphinium grandiflorum], encoded by AA7GT; evidence: PMID 20971893. Note: The 7-O-glucosylation of anthocyanins has been described in petals of delphinium (Delphinium grandiflorum), Cineraria, Himalayan blue poppy (Meconopsis grandis), and anemone (Anemone coronaria) flowers The activity of an anthocyanin 5-O-glucosyltransferase has been identified, purified and characterized from petals of Dianthus caryophyllus (carnation). Using degenerated primers based on peptide sequences from the purified anthocyanin 5-O-glucosyltransferase (AA5GT) the cDNA for an anthocyanin 7-O-glucosyltransferase was obtained from petals of Delphinium grandiflorum and recombinant expressed in Escherichia coli. The recombinant anthocyanin 7-O-glucosyltransferase (BGLUL) was shown to glucosylate anthocyanidin 3-O-glucoside such as cyanidin-3-O-β-D-glucoside, pelargonidin-3-O-β-D-glucoside and delphinidin-3-O-β-D-glucoside into cyanidin 3,7-di-O-β-D-glucoside, pelargonidin 3,7-di-O-β-D-glucoside and delphinidin 3,7-di O-β-D-glucoside, respectively. The enzyme was able to utilize various acyl-glucose molecules, including benzoyl-glucose derivatives such as 1-O-vanilloyl-β-D-glucose and 1-O-4-hydroxybenzoyl-β-D-glucose as glucose donors. Interestingly, the anthocyanin 7-O-glucosyltransferase (BGLUL) specifically transfers glucose to the 7-position of the A-ring and to no other position of the anthocyanidins. The structural composition, i.e. conserved motifs and nucleophilic glutamic acid residues of the enzyme characterizes it as a GH1 (glycoside hydrolase) enzyme. However, the in vitro activity of BGLUL is clearly the transfer of a glucose from an acyl-glucose to the 7-O-position of an anthocyanidin 3-O-glucoside. Although the enzyme acts as β-glucosidase only on acyl-glucoses and cyanidin 3,7-di-O-β-D-glucoside yielding cyanidin-3-O-β-D-glucoside its relative activity in comparison to the glucosyltransferase activity is considerably lower (4%). It is proposed that the unusual properties of the enzyme have been arisen as an evolutionary adaption to the host plant. The BGLUL is probably localized in the vacuole as indicated by the putative vacuole transit peptide sequence found in the protein and also according to the appearance of the green fluorescent protein (GFP)-BGLUL fusion construct in vacuoles of onion cells.
   follows step 7, 3
2. cyanidin-3-O-β-D-glucoside + 1-O-vanilloyl-β-D-glucose => cyanidin 3,7-di-O-β-D-glucoside + vanillate (EC 2.4.1.300; RXN-13969)
   enzyme: cyanidin 3-O-glucoside 7-O-glucosyltransferase (acyl-glucose dependent) [Agapanthus africanus], encoded by AA7GT; evidence: PMID 22673029. Note: Using degenerated primers based on peptide sequences from the purified Dianthus caryophyllus anthocyanidin 3-O-glucoside 5-O-glucosyltransferase (acyl-glucose dependent) the cDNA for an anthocyanin 7-O-glucosyltransferase was obtained from petals of Agapanthus africanus (lily of the Nile) and recombinant expressed in Escherichia coli. The Agapanthus AA7GT showed a high amino acid sequence similarity (58%) with the anthocyanidin 3-O-glucoside 7-O-glucosyltransferase (acyl-glucose dependent) isolated from Delphinium grandiflorum. The unpurified recombinant anthocyanin 7-O-glucosyltransferase (AA7GT) was shown to glucosylate anthocyanidin 3-O-glucoside such as cyanidin-3-O-β-D-glucoside, pelargonidin-3-O-β-D-glucoside and delphinidin-3-O-β-D-glucoside forming the corresponding cyanidin 3,7-di-O-β-D-glucoside, pelargonidin 3,7-di-O-β-D-glucoside and delphinidin 3,7-di O-β-D-glucoside. However, the enzyme cannot use anthocyanidin 3,5-diglucoside indicating the high specificity for anthocyanidin 3-O-monoglucoside and the 7-O-position of the A-ring. The enzyme was able to utilize various acyl-glucose molecules, including benzoyl-glucose derivatives such as 1-O-vanilloyl-β-D-glucose, 1-O-4-hydroxybenzoyl-β-D-glucose and 1-O-feruloyl-β-D-glucose as glucose donors. This is the first acyl-glucose dependent anthocyanidin 3-O-glucoside 7-O-glucosyltransferase described in a monocotyledonous plant. The anthocyanin 7-O-glucosyltransferase (AA7GT) specifically transfers glucose to the 7-position of the A-ring and to no other position of the anthocyanidins. The structural composition, i.e. conserved motifs and nucleophilic glutamic acid residues of the enzyme characterizes it as a GH1 (glycoside hydrolase) enzyme. However, the in vitro activity of AA7GT is the transfer of a glucose from an acyl-glucose donor to the 7-O-position of an anthocyanidin 3-O-glucoside. During flower development AA7GT is highly expressed in petals however later than other genes involved in anthocyanin biosynthesis. There was no expression been found in stems and peduncles of Agapanthus. The AA7GT is probably localized in the vacuole as indicated by the putative vacuole transit peptide sequence found in the protein. The high structural and functional similarity with the dicotyledonous AA7GT of Delphinium grandiflorum indicates that the acyl-glucose dependent anthocyanidin 3-O-glucosyltransferases of the GH (glycosyl hydrolase) 1 group may have been evolved before the divergence of monocots and dicots.
   enzyme: cyanidin 3-O-glucoside 7-O-glucosyltransferase (acyl-glucose dependent) [Delphinium grandiflorum], encoded by AA7GT; evidence: PMID 20971893. Note: The 7-O-glucosylation of anthocyanins has been described in petals of delphinium (Delphinium grandiflorum), Cineraria, Himalayan blue poppy (Meconopsis grandis), and anemone (Anemone coronaria) flowers The activity of an anthocyanin 5-O-glucosyltransferase has been identified, purified and characterized from petals of Dianthus caryophyllus (carnation). Using degenerated primers based on peptide sequences from the purified anthocyanin 5-O-glucosyltransferase (AA5GT) the cDNA for an anthocyanin 7-O-glucosyltransferase was obtained from petals of Delphinium grandiflorum and recombinant expressed in Escherichia coli. The recombinant anthocyanin 7-O-glucosyltransferase (BGLUL) was shown to glucosylate anthocyanidin 3-O-glucoside such as cyanidin-3-O-β-D-glucoside, pelargonidin-3-O-β-D-glucoside and delphinidin-3-O-β-D-glucoside into cyanidin 3,7-di-O-β-D-glucoside, pelargonidin 3,7-di-O-β-D-glucoside and delphinidin 3,7-di O-β-D-glucoside, respectively. The enzyme was able to utilize various acyl-glucose molecules, including benzoyl-glucose derivatives such as 1-O-vanilloyl-β-D-glucose and 1-O-4-hydroxybenzoyl-β-D-glucose as glucose donors. Interestingly, the anthocyanin 7-O-glucosyltransferase (BGLUL) specifically transfers glucose to the 7-position of the A-ring and to no other position of the anthocyanidins. The structural composition, i.e. conserved motifs and nucleophilic glutamic acid residues of the enzyme characterizes it as a GH1 (glycoside hydrolase) enzyme. However, the in vitro activity of BGLUL is clearly the transfer of a glucose from an acyl-glucose to the 7-O-position of an anthocyanidin 3-O-glucoside. Although the enzyme acts as β-glucosidase only on acyl-glucoses and cyanidin 3,7-di-O-β-D-glucoside yielding cyanidin-3-O-β-D-glucoside its relative activity in comparison to the glucosyltransferase activity is considerably lower (4%). It is proposed that the unusual properties of the enzyme have been arisen as an evolutionary adaption to the host plant. The BGLUL is probably localized in the vacuole as indicated by the putative vacuole transit peptide sequence found in the protein and also according to the appearance of the green fluorescent protein (GFP)-BGLUL fusion construct in vacuoles of onion cells.
   follows step 7, 3
3. cyanidin 3,7-di-O-β-D-glucoside + H2O => cyanidin-3-O-β-D-glucoside + D-glucopyranose + H+ (EC 3.2.1; RXN-14435)
   enzyme: cyanidin 3,7-diglucoside glucosidase [Delphinium grandiflorum], encoded by AA7GT; evidence: PMID 20971893. Note: The 7-O-glucosylation of anthocyanins has been described in petals of delphinium (Delphinium grandiflorum), Cineraria, Himalayan blue poppy (Meconopsis grandis), and anemone (Anemone coronaria) flowers The activity of an anthocyanin 5-O-glucosyltransferase has been identified, purified and characterized from petals of Dianthus caryophyllus (carnation). Using degenerated primers based on peptide sequences from the purified anthocyanin 5-O-glucosyltransferase (AA5GT) the cDNA for an anthocyanin 7-O-glucosyltransferase was obtained from petals of Delphinium grandiflorum and recombinant expressed in Escherichia coli. The recombinant anthocyanin 7-O-glucosyltransferase (BGLUL) was shown to glucosylate anthocyanidin 3-O-glucoside such as cyanidin-3-O-β-D-glucoside, pelargonidin-3-O-β-D-glucoside and delphinidin-3-O-β-D-glucoside into cyanidin 3,7-di-O-β-D-glucoside, pelargonidin 3,7-di-O-β-D-glucoside and delphinidin 3,7-di O-β-D-glucoside, respectively. The enzyme was able to utilize various acyl-glucose molecules, including benzoyl-glucose derivatives such as 1-O-vanilloyl-β-D-glucose and 1-O-4-hydroxybenzoyl-β-D-glucose as glucose donors. Interestingly, the anthocyanin 7-O-glucosyltransferase (BGLUL) specifically transfers glucose to the 7-position of the A-ring and to no other position of the anthocyanidins. The structural composition, i.e. conserved motifs and nucleophilic glutamic acid residues of the enzyme characterizes it as a GH1 (glycoside hydrolase) enzyme. However, the in vitro activity of BGLUL is clearly the transfer of a glucose from an acyl-glucose to the 7-O-position of an anthocyanidin 3-O-glucoside. Although the enzyme acts as β-glucosidase only on acyl-glucoses and cyanidin 3,7-di-O-β-D-glucoside yielding cyanidin-3-O-β-D-glucoside its relative activity in comparison to the glucosyltransferase activity is considerably lower (4%). It is proposed that the unusual properties of the enzyme have been arisen as an evolutionary adaption to the host plant. The BGLUL is probably localized in the vacuole as indicated by the putative vacuole transit peptide sequence found in the protein and also according to the appearance of the green fluorescent protein (GFP)-BGLUL fusion construct in vacuoles of onion cells.
   follows step 8, 1
4. cyanidin-3-O-β-D-glucoside + 1-O-feruloyl-β-D-glucose => cyanidin 3,5-di-O-β-D-glucoside + ferulate (EC 2.4.1.299; RXN-14432)
   enzyme: cyanidin 3-O-glucoside 5-O-glucosyltransferase (acyl-glucose dependent) [Dianthus caryophyllus], encoded by AA5GT; evidence: PMID 20971893, 22048706. Note: The activity of an anthocyanin 5-O-glucosyltransferase has been identified, purified and characterized from petals of Dianthus caryophyllus (carnation). Using degenerated primers based on peptide sequences from the purified anthocyanin 5-O-glucosyltransferase (AA5GT) the cDNA was obtained and recombinant expressed in Escherichia coli. The recombinant anthocyanin 5-O-glucosyltransferase (BGLUL) was shown to glucosylate anthocyanidin 3-O-glucoside such as cyanidin-3-O-β-D-glucoside, pelargonidin-3-O-β-D-glucoside and delphinidin-3-O-β-D-glucoside into cyanidin 3,5-di-O-β-D-glucoside, pelargonidin-3,5-di-O-β-D-glucoside and delphinidin 3,5-di-O-β-D-glucoside, respectively. The enzyme was able to utilize various acyl-glucose molecules, including benzoyl-glucose derivatives such as 1-O-vanilloyl-β-D-glucose and the hydroxycinnamoyl-glucose derivatives 1-O-feruloyl-β-D-glucose and 1-O-sinapoyl-β-D-glucose as glucose donors. The function as anthocyanin 5-O-glucosyltransferase has also been proven through introducing BGLUL via microprojectile bombardment into the petals of a mutant carnation unable to synthesize 5-O-anthocyanidins. After the BGLUL transfer the mutant carnation showed bright fluorescence which is the exclusive property only 5-O-anthocyanidins possess indicating the successful glucosylation at the 5-position. Interestingly, the anthocyanin 5-O-glucosyltransferase (BGLUL) specifically transfers glucose to the 5-position of the A-ring and to no other position of the anthocyanidins. The structural composition, i.e. conserved motifs and nucleophilic glutamic acid residues of the enzyme characterizes it as a GH1 (glycoside hydrolase) enzyme. However, the in vitro activity of BGLUL is clearly the transfer of a glucose from an acyl-glucose to the 5-O-position of an anthocyanidin 3-O-glucoside glucoside. The structure of the gene has been investigated in more detail showing that it consists of 12 exons and 11 introns. Although the enzyme acts as β-glucosidase only on acyl-glucose and cyanidin 3,5-di-O-β-D-glucoside yielding cyanidin-3-O-β-D-glucoside its relative activity in comparison to the glucosyltransferase activity is considerably lower (6%). It is proposed that the unusual properties of the enzyme have been arisen as an evolutionary adaption to the host plant. The BGLUL is probably localized in the vacuole as indicated by the putative vacuole transit peptide sequence found in the protein and also according to the appearance of the green fluorescent protein (GFP)-GULUL fusion construct in vacuoles of onion cells.
   enzyme: cyanidin 3-O-glucoside 5-O-glucosyltransferase (acyl-glucose dependent) [Dianthus caryophyllus], gene not recorded (protein anthocyanidin 3-O-glucoside 5-O-glucosyltransferase); evidence: PMID 20971893. Note: The activity of an anthocyanin 5-O-glucosyltransferase has been identified, purified and characterized from petals of Dianthus caryophyllus (carnation). The purified anthocyanin 5-O-glucosyltransferase (AA5GT) was shown to glucosylate anthocyanidin 3-O-glucoside such as cyanidin-3-O-β-D-glucoside, pelargonidin-3-O-β-D-glucoside and delphinidin-3-O-β-D-glucoside into cyanidin 3,5-di-O-β-D-glucoside, pelargonidin-3,5-di-O-β-D-glucoside and delphinidin 3,5-di-O-β-D-glucoside, respectively. The enzyme was able to utilize various acyl-glucose molecules, including benzoyl-glucose derivatives such as 1-O-vanilloyl-β-D-glucose and the hydroxycinnamoyl-glucose derivatives 1-O-feruloyl-β-D-glucose and 1-O-sinapoyl-β-D-glucose as glucose donors.
   follows step 7

Identifier: PWY-7256
Pathway class: Anthocyanin Biosynthesis
Linked pathways: cyanidin 3,7-di-O-β-D-glucoside -> cyanidin 3,7-diglucoside polyacylation biosynthesis
Expected taxonomic range: Magnoliopsida
References: PMID 11511673, 11140528, 18343601, 15907963, 10724183, 20971893, 22048706, 22673029

Summary:
Anthocyanin biosynthesis is a crucial biochemical process involved in the flower development of many angiosperms. Flavonoid pigments provide the means to attract pollinators through bright colors and/or certain color patterns [PMID 11511673]. Research over the last decades on anthocyanin biosynthesis has led to the discovery of many genes involved in the pathway. Advanced gene technologies enabled molecular breeding of flower colors in many commercially valuable ornamental species such as carnation resulting in novel and intriguing colors and hues. Anthocyanins are most often decorated with glucose or other sugar moieties at the 3-position (A-ring) and the 5- and 7-position of the C-ring. Among the most prominent anthocyanins in Dianthus caryophyllus (carnation) are cyclic 3,5-malyl anthocyanins (-O-4,6, -O-4,6) [PMID 11140528]. However, the 5-O-glucosylation had not yet been elucidated. Likewise in Delphinium the main anthocyanin, i.e. cyanodelphin, a tetra p-hydroxybenzoated anthocyanin is glucosylated at both 3 and 7 position but the 7-O-glucosylation remained unresolved as well. The monocotyledone Agapanthus africanus, a popular ornamental plant because of the blue and white flower colors which also is frequently used as a traditional medicine in South Africa has become the object of major studies regarding relevant pharmacological properties [PMID 18343601, 15907963]. The two main anthocyanins are 3,7-glucosylated delphinidin coumaroyl glucoside linked to a variety of kaempferol glycosides [PMID 10724183]. Despite the taxonomic distance between the species mentioned above, i.e. the dicotyledones carnation (Caryophyllacea) and delphinium (Ranunculaceae) and the monocotyledone Agapanthus (Amaryllidaceae) all species have glucosyltransferases that realize either the 5-O- or 7-O-glucosylation. Instead of the usual sugar donor UDP-α-D-glucose the glucosyltransferases utilize acyl-glucoses such as the benzoyl-glucose derivatives 1-O-vanilloyl-β-D-glucose, 1-O-4-hydroxybenzoyl-β-D-glucose and 1-O-feruloyl-β-D-glucose and the hydroxycinnamoyl-glucose derivatives 1-O-feruloyl-β-D-glucose and 1-O-sinapoyl-β-D-glucose as glucose donors [PMID 20971893, 22048706, 22673029]. The acyl-glucose dependent glucosyltransferases (AAGTs) belong in the glycosyl hydroxylase (GH) 1 family and show significant amino acid sequence identities across the taxonomic range indicating that the AAGTs evolved before the divergence of monocots and dicots. The AAGTs very position specifically (either A5 - AA5GT or A7 - AA7GT) glucosylate anthocyanidin 3-O-glucosides such as cyanidin-3-O-β-D-glucoside (this pathway), pelargonidin-3-O-β-D-glucoside (see pelargonidin diglucoside biosynthesis (acyl-glucose dependent)) and delphinidin-3-O-β-D-glucoside (see delphinidin diglucoside biosynthesis (acyl-glucose dependent)). According to the structural properties, the AAGTs belong to the glycosyl hydroxylases, however their β-glucosidase activity is only 4 - 6% of the corresponding glucosyltransferase activity emphasizing a novel enzymatic property probably developed over the course of evolution of their host species [PMID 20971893, 22048706, 22673029]. Various genes in Arabidopsis thaliana have also been identified as candidates for acyl-dependent anthocyanin 5 and 7 glucosyltransferases but their molecular function remains to be shown experimentally.
